GBP6 (Homo sapiens): relations recorded in Comparative Toxicogenomics Database
Pathway Commons computed the links between genes from records about chemicals. Many just mean that two genes share a chemical or a treatment in the cited papers.

GBP6 has its expression controlled by INS [PMID 28628672]; TGFB1 [PMID 30165855].
GBP6 is affected by 17beta-estradiol [PMID 30165855]; 3-isobutyl-1-methyl-7H-xanthine [PMID 28628672]; Arsenic [PMID 25304211]; Lactic Acid [PMID 30851411]; S-(1,2-dichlorovinyl)-L-cysteine [PMID 35811015]; Vincristine [PMID 23649840]; aflatoxin B1 [PMID 27153756]; alpha phellandrene [PMID 25075043]; benzo[a]pyrene [PMID 27901495]; bisphenol A [PMID 28628672]; bisphenol F [PMID 28628672]; dexamethasone [PMID 28628672]; ethyl methanesulfonate [PMID 23649840]; formaldehyde [PMID 23649840]; indometacin [PMID 28628672]; lipopolysaccharide [PMID 35811015]; methyl methanesulfonate [PMID 23649840]; paracetamol [PMID 26690555].